# beta-L-arabinobiosidase
KEGG ortholog K18206
Symbol: hypBA2
EC: 3.2.1.187

Functional classification
KEGG Orthology (KO) > Not Included in Pathway or Brite > Unclassified: metabolism > Enzymes with EC numbers
Enzymes > 3. Hydrolases > 3.2  Glycosylases > 3.2.1  Glycosidases, i.e. enzymes that hydrolyse O- and S-glycosyl compounds > 3.2.1.187  (Ara-f)3-Hyp beta-L-arabinobiosidase

Cross-references
CAZy: GH121

References
Fujita K et al. Molecular cloning and characterization of a beta-L-Arabinobiosidase in Bifidobacterium longum that belongs to a novel glycoside hydrolase family. J Biol Chem 286:5143-50 (2011) PMID:21149454
